Kim2021 - Development of a Genome-Scale Metabolic Model and Phenome Analysis of the Probiotic Escherichia coli Strain Nissle 1917 (BioModels BIOMD0000001062): Reactions with no subsystem (part 3 of 7)
Organism: Escherichia coli
896 reactions and 480 genes.

- Octadecanoyl-phosphate (n-C18:1) + Glycerol 3-phosphate → 1-octadec-11-enoyl-sn-glycerol 3-phosphate + H+ + Phosphate in the cytosol. Acyl-phosphate:glycerol-3-phosphate acyltransferase (C18:1), encoded by plsY [ECOLIN_RS17665].
- Glycerol 3-phosphate + Hexadecanoyl-phosphate (n-C16:0) → 1-hexadecanoyl-sn-glycerol 3-phosphate + H+ + Phosphate in the cytosol. Acyl-phosphate:glycerol-3-phosphate acyltransferase (C16:0), encoded by plsY [ECOLIN_RS17665].
- Glycerol 3-phosphate + Hexadecanoyl-phosphate (n-C16:1) → 1-hexadec-9-enoyl-sn-glycerol 3-phosphate + H+ + Phosphate in the cytosol. Acyl-phosphate:glycerol-3-phosphate acyltransferase (C16:1), encoded by plsY [ECOLIN_RS17665].
- Glycerol 3-phosphate + Octadecanoyl-phosphate (n-C18:0) → 1-octadecanoyl-sn-glycerol 3-phosphate + H+ + Phosphate in the cytosol. Acyl-phosphate:glycerol-3-phosphate acyltransferase (C18:0), encoded by plsY [ECOLIN_RS17665].
- Dodecanoly-phosphate (n-C12:0) + Glycerol 3-phosphate → 1-dodecanoyl-sn-glycerol 3-phosphate + H+ + Phosphate in the cytosol. Acyl-phosphate:glycerol-3-phosphate acyltransferase (C12:0), encoded by plsY [ECOLIN_RS17665].
- 2-Acyl-sn-glycero-3-phosphoethanolamine (n-C12:0) + Phosphatidylglycerol (didodecanoyl, n-C12:0) → Acyl phosphatidylglycerol (n-C12:0) + Sn-Glycero-3-phosphoethanolamine in the cytosol. Lysophospholipase L2 (acyltransferase, 2-acyl-glycerophosphoethanolamine, n-C12:0), encoded by pldB [ECOLIN_RS21960].
- CDP-1,2-didodecanoylglycerol + H2O → CMP + 2 H+ + 1,2-didodecanoyl-sn-glycerol 3-phosphate in the cytosol. CDP-Diacylglycerol pyrophostatase (n-C12:0) (EC 3.6.1.26), encoded by cdh [ECOLIN_RS22570].
- CDP-1,2-didodecanoylglycerol + L-Serine → CMP + H+ + Phosphatidylserine (didodecanoyl, n-C12:0) in the cytosol. Phosphatidylserine syntase (n-C12:0) (EC 2.7.8.8), encoded by pssA [ECOLIN_RS14630].
- Phosphatidylserine (didodecanoyl, n-C12:0) + H+ → CO2 + Phosphatidylethanolamine (didodecanoyl, n-C12:0) in the cytosol. Phosphatidylserine decarboxylase (n-C12:0) (EC 4.1.1.65), encoded by psd [ECOLIN_RS24170].
- Dodecanoyl-ACP (n-C12:0ACP) + H+ + Malonyl-[acyl-carrier protein] → 3-Oxotetradecanoyl-[acyl-carrier protein] + Acyl carrier protein + CO2 in the cytosol. 3-oxoacyl-[acyl-carrier-protein] synthase (n-C14:0) (EC 2.3.1.86), encoded by fabB [ECOLIN_RS13460] or fabF [ECOLIN_RS06325].
- Dodecanoyl-ACP (n-C12:0ACP) + H2O → Acyl carrier protein + Dodecanoate (n-C12:0) + H+ in the cytosol. Fatty-acyl-ACP hydrolase (EC 3.1.2.21), encoded by acpH [ECOLIN_RS02435].
- 2-Acyl-sn-glycero-3-phosphoethanolamine (n-C12:0) + ATP + Dodecanoate (n-C12:0) → Phosphatidylethanolamine (didodecanoyl, n-C12:0) + AMP + Diphosphate in the cytosol. 2-acyl-glycerophospho-ethanolamine acyltransferase (n-C12:0), encoded by aas [ECOLIN_RS15920].
- 2-Acyl-sn-glycero-3-phosphoglycerol (n-C12:0) + ATP + Dodecanoate (n-C12:0) → AMP + Phosphatidylglycerol (didodecanoyl, n-C12:0) + Diphosphate in the cytosol. 2-acyl-glycerophospho-glycerol acyltransferase (n-C12:0), encoded by aas [ECOLIN_RS15920].
- Dodecanoyl-ACP (n-C12:0ACP) + H+ + Phosphate → Dodecanoly-phosphate (n-C12:0) + Acyl carrier protein in the cytosol. Acyl-(acyl carrier protein):phosphate acyltransferase (C12:0), encoded by acpP [ECOLIN_RS06320] and plsX [ECOLIN_RS06300].
- Dodecanoly-phosphate (n-C12:0) + H2O → Dodecanoate (n-C12:0) + 2 H+ + Phosphate in the cytosol. Acylphosphatase (C12:0), encoded by yccX [ECOLIN_RS05090].
- 1,2-dioctadecanoyl-sn-glycerol 3-phosphate + CTP + H+ → CDP-1,2-dioctadecanoylglycerol + Diphosphate in the cytosol. CDP-diacylglycerol synthetase (n-C18:0) (EC 2.7.7.41), encoded by cdsA [ECOLIN_RS00955].
- CDP-1,2-dioctadecanoylglycerol + L-Serine → Phosphatidylserine (dioctadecanoyl, n-C18:0) + CMP + H+ in the cytosol. Phosphatidylserine syntase (n-C18:0) (EC 2.7.8.8), encoded by pssA [ECOLIN_RS14630].
- H+ + Phosphatidylserine (dioctadecanoyl, n-C18:0) → CO2 + Phosphatidylethanolamine (dioctadecanoyl, n-C18:0) in the cytosol. Phosphatidylserine decarboxylase (n-C18:0) (EC 4.1.1.65), encoded by psd [ECOLIN_RS24170].
- CDP-1,2-dioctadecanoylglycerol + H2O → CMP + 2 H+ + 1,2-dioctadecanoyl-sn-glycerol 3-phosphate in the cytosol. CDP-Diacylglycerol pyrophostatase (n-C18:0) (EC 3.6.1.26), encoded by cdh [ECOLIN_RS22570].
- H2O + 1,2-dioctadecanoyl-sn-glycerol 3-phosphate → 1,2-Diacyl-sn-glycerol (dioctadecanoyl, n-C18:0) + Phosphate in the cytosol. Phosphatidate phosphatase (n-C18:0), encoded by pgpB [ECOLIN_RS07715].
- 1,2-Diacyl-sn-glycerol (dioctadecanoyl, n-C18:0) + ATP → ADP + H+ + 1,2-dioctadecanoyl-sn-glycerol 3-phosphate in the cytosol. Diacylglycerol kinase (n-C18:0), encoded by dgkA [ECOLIN_RS23330].
- H+ + Octadecanoyl-ACP (n-C18:0ACP) + Phosphate → Octadecanoyl-phosphate (n-C18:0) + Acyl carrier protein in the cytosol. Acyl-(acyl carrier protein):phosphate acyltransferase (C18:0), encoded by acpP [ECOLIN_RS06320] and plsX [ECOLIN_RS06300].
- H2O + Octadecanoyl-phosphate (n-C18:0) → 2 H+ + Octadecanoate (n-C18:0) + Phosphate in the cytosol. Acylphosphatase (C18:0), encoded by yccX [ECOLIN_RS05090].
- 2-Acyl-sn-glycero-3-phosphoglycerol (n-C18:0) + ATP + Octadecanoate (n-C18:0) → Phosphatidylglycerol (dioctadecanoyl, n-C18:0) + AMP + Diphosphate in the cytosol. 2-acyl-glycerophospho-glycerol acyltransferase (n-C18:0), encoded by aas [ECOLIN_RS15920].
- 2-Acyl-sn-glycero-3-phosphoethanolamine (n-C18:0) + ATP + Octadecanoate (n-C18:0) → Phosphatidylethanolamine (dioctadecanoyl, n-C18:0) + AMP + Diphosphate in the cytosol. 2-acyl-glycerophospho-ethanolamine acyltransferase (n-C18:0) (EC 2.3.1.40), encoded by aas [ECOLIN_RS15920].
- H2O + Octanoyl-ACP (n-C8:0ACP) → Acyl carrier protein + H+ + Octanoate (n-C8:0) in the cytosol. Fatty-acyl-ACP hydrolase (EC 3.1.2.21), encoded by acpH [ECOLIN_RS02435].
- ATP + H+ + Octanoate (n-C8:0) → AMP + Octanoate (protein bound) + Diphosphate in the cytosol. Octanoate non-lipoylated apo domain ligase, encoded by lplA [ECOLIN_RS31805].
- Octanoate (protein bound) + [4Fe-4S] iron-sulfur cluster + 2 S-Adenosyl-L-methionine + H+ + Nicotinamide adenine dinucleotide → Lipoate (protein bound) + [2Fe-2S] iron-sulfur cluster + 2 5'-Deoxyadenosine + 2 Fe2+ + 2 L-Methionine + Nicotinamide adenine dinucleotide - reduced in the cytosol. Lipoate synthase, encoded by lipA [ECOLIN_RS03420].
- [2Fe-2S] iron-sulfur cluster + S-Adenosyl-L-methionine + Dethiobiotin → [2Fe-1S] desulfurated iron-sulfur cluster + Biotin + 5'-Deoxyadenosine + H+ + L-Methionine in the cytosol. Biotin synthase, encoded by bioB [ECOLIN_RS04130].
- [2Fe-1S] desulfurated iron-sulfur cluster + SufBCD scaffold complex + SufSE with bound sulfur + ATP + H2O → SufBCD with bound [2Fe-2S] cluster + SufSE sulfur acceptor complex + ADP + 5 H+ + Phosphate in the cytosol. SUF [2Fe-2S] regeneration, encoded by sufS [ECOLIN_RS09395] and sufE [ECOLIN_RS09390] and sufC [ECOLIN_RS09405] and sufD [ECOLIN_RS09400] and sufB [ECOLIN_RS09410].
- 4 H+ + SufBCD with bound [2Fe-2S] cluster → [2Fe-2S] iron-sulfur cluster + SufBCD scaffold complex in the cytosol. SUF [2Fe-2S] Transfer, encoded by sufC [ECOLIN_RS09405] and sufD [ECOLIN_RS09400] and sufA [ECOLIN_RS09415] and sufB [ECOLIN_RS09410].
- ATP + Flavin adenine dinucleotide reduced + 2 Fe2+ + H2O + SufBCD scaffold complex + 2 SufSE with bound sulfur → ADP + Flavin adenine dinucleotide oxidized + 7 H+ + Phosphate + SufBCD with bound [2Fe-2S] cluster + 2 SufSE sulfur acceptor complex in the cytosol. SUF [2Fe-2S] Synthesis, encoded by sufS [ECOLIN_RS09395] and sufB [ECOLIN_RS09410] and sufD [ECOLIN_RS09400] and sufC [ECOLIN_RS09405] and sufE [ECOLIN_RS09390].
- ATP + Flavin adenine dinucleotide reduced + 2 Fe2+ + H2O + SufBCD with bound [2Fe-2S] cluster + 2 SufSE with bound sulfur → ADP + Flavin adenine dinucleotide oxidized + 7 H+ + Phosphate + SufBCD with two bound [2Fe-2S] clusters + 2 SufSE sulfur acceptor complex in the cytosol. SUF [2Fe-2S] Synthesis II, encoded by sufS [ECOLIN_RS09395] and sufB [ECOLIN_RS09410] and sufD [ECOLIN_RS09400] and sufC [ECOLIN_RS09405] and sufE [ECOLIN_RS09390].
- SufBCD with two bound [2Fe-2S] clusters + Flavin adenine dinucleotide reduced + 2 H+ → SufBCD with bound [4Fe-4S] cluster + Flavin adenine dinucleotide oxidized in the cytosol. SUF [4Fe-4S] Reduction, encoded by sufC [ECOLIN_RS09405] and sufD [ECOLIN_RS09400] and sufB [ECOLIN_RS09410].
- 4 H+ + SufBCD with bound [4Fe-4S] cluster → [4Fe-4S] iron-sulfur cluster + SufBCD scaffold complex in the cytosol. SUF [4Fe-4S] Transfer, encoded by sufC [ECOLIN_RS09405] and sufD [ECOLIN_RS09400] and sufA [ECOLIN_RS09415] and sufB [ECOLIN_RS09410].
- 2 [4Fe-4S] iron-sulfur cluster + Hydrogen peroxide + 2 H+ → 2 [3Fe-4S] damaged iron-sulfur cluster + 2 Iron (Fe3+) + 2 H2O in the cytosol. Iron-sulfur cluster damage (peroxide, spontaneous), spontaneous (no gene).
- [3Fe-4S] damaged iron-sulfur cluster + Fe2+ → [4Fe-4S] iron-sulfur cluster in the cytosol. Iron-sulfur cluster repair, encoded by ytfE [ECOLIN_RS24455].
- 2 [4Fe-4S] iron-sulfur cluster + 2 H+ + 2 Nitric oxide → 2 [3Fe-4S] damaged iron-sulfur cluster + 2 Iron (Fe3+) + H2O + Nitrous oxide in the cytosol. Iron-sulfur cluster damage (nitrous oxide, spontaneous), spontaneous (no gene).
- Flavin adenine dinucleotide reduced + 2 Iron (Fe3+) → Flavin adenine dinucleotide oxidized + 2 Fe2+ + 2 H+ in the cytosol. Fe(III) reduction, encoded by fre [ECOLIN_RS22160].
- IscU scaffold protein + Flavin adenine dinucleotide reduced + 2 Fe2+ + 2 IscS with bound sulfur → IscU with bound [2Fe-2S] cluster + Flavin adenine dinucleotide oxidized + 6 H+ + 2 IscS sulfur acceptor protein in the cytosol. ISC [2Fe-2S] Synthesis, encoded by iscS [ECOLIN_RS14365] and iscU [ECOLIN_RS14360].
- L-Cysteine + IscS sulfur acceptor protein → L-Alanine + IscS with bound sulfur in the cytosol. ISC Cysteine desulfuration, encoded by iscS [ECOLIN_RS14365].
- L-Alanine + Pyridoxal 5'-phosphate → Pyridoxamine 5'-phosphate + Pyruvate in the cytosol. Alanine transaminase, encoded by ltaE [ECOLIN_RS04630] or glyA [ECOLIN_RS14440].
- IscS with bound sulfur + MoaD Protein with bound AMP + Nicotinamide adenine dinucleotide - reduced → IscS sulfur acceptor protein + MoaD Protein with thiocarboxylate + AMP + Nicotinamide adenine dinucleotide in the cytosol. MoaD sulfuration (nadh, assumed), encoded by moaD [ECOLIN_RS04180] and iscS [ECOLIN_RS14365].
- Cyclic pyranopterin monophosphate + Copper + 2 MoaD Protein with thiocarboxylate → 5 H+ + 2 MoaD Protein with carboxylate + Molybdopterin in the cytosol. Molybdopterin synthase, encoded by moaE [ECOLIN_RS04185] and moaD [ECOLIN_RS04180].
- MoaD Protein with carboxylate + ATP + H+ → MoaD Protein with bound AMP + Diphosphate in the cytosol. Molybdopterin synthase sulfurylase, encoded by moeB [ECOLIN_RS04395].
- Molybdopterin + ATP + H+ → Adenylated molybdopterin + Diphosphate in the cytosol. Molybdopterin adenylyltransferase (EC 2.7.7.75), encoded by mog [ECOLIN_RS00050].
- Molybdenum cofactor + Adenylated molybdopterin → Bis-molybdenum cofactor + AMP + Copper in the cytosol. Bis-molybdenum cofactor synthase, encoded by moeA [ECOLIN_RS04400].
- Bis-molybdenum cofactor + GTP + H+ → Bis-molybdopterin mono-guanine dinucleotide + Diphosphate in the cytosol. Bis-molybdopterin guanine dinucleotide synthase (single GDP), encoded by mobA [ECOLIN_RS22235] or (mobA [ECOLIN_RS22235] and mobB [ECOLIN_RS22230]).
- Bis-molybdopterin mono-guanine dinucleotide + GTP + H+ → Bis-molybdopterin guanine dinucleotide + Diphosphate in the cytosol. Bis-molybdopterin guanine dinucleotide synthase, encoded by (mobA [ECOLIN_RS22235] and mobB [ECOLIN_RS22230]) or mobA [ECOLIN_RS22235].
- Tungsten binding cofactor + Adenylated molybdopterin → Tungsten bispterin cofactor + AMP + Copper in the cytosol. Tungsten bispterin cofactor synthase, encoded by moeA [ECOLIN_RS04400].
- Tungsten bispterin cofactor + GTP + H+ → Tungsten bispterin cofactor mono-guanine dinucleotide + Diphosphate in the cytosol. Tungsten bispterin guanine dinucleotide synthase (single GDP), encoded by (mobA [ECOLIN_RS22235] and mobB [ECOLIN_RS22230]) or mobA [ECOLIN_RS22235].
- Tungsten bispterin cofactor mono-guanine dinucleotide + GTP + H+ → Tungsten bispterin cofactor guanine dinucleotide + Diphosphate in the cytosol. Tungsten bispterin guanine dinucleotide synthase, encoded by (mobA [ECOLIN_RS22235] and mobB [ECOLIN_RS22230]) or mobA [ECOLIN_RS22235].
- 2 H+ + Adenylated molybdopterin + Tungstate → AMP + Copper + H2O + Tungsten binding cofactor in the cytosol. Tungsten pterin cofactor synthase, encoded by moeA [ECOLIN_RS04400].
- 2 H+ + Molybdate + Adenylated molybdopterin → AMP + Copper + H2O + Molybdenum cofactor in the cytosol. Molybdenum cofactor synthase, encoded by moeA [ECOLIN_RS04400].
- GTP + H+ + Molybdenum cofactor → Molybdopterin guanine dinucleotide + Diphosphate in the cytosol. Molybdopterin guanine dinucleotide synthase, encoded by (mobA [ECOLIN_RS22235] and mobB [ECOLIN_RS22230]) or mobA [ECOLIN_RS22235].
- CTP + H+ + Molybdenum cofactor → Molybdopterin cytosine dinucleotide + Diphosphate in the cytosol. Molybdopterin cytidine dinucleotide synthase, encoded by mocA [ECOLIN_RS16035].
- Flavin adenine dinucleotide reduced + 2 Fe2+ + 2 IscS with bound sulfur + IscU with bound [2Fe-2S] cluster → Flavin adenine dinucleotide oxidized + 6 H+ + 2 IscS sulfur acceptor protein + IscU with two bound [2Fe-2S] clusters in the cytosol. ISC [2Fe-2S] Synthesis II, encoded by iscS [ECOLIN_RS14365] and iscU [ECOLIN_RS14360].
- IscU with two bound [2Fe-2S] clusters + Flavin adenine dinucleotide reduced + 2 H+ → IscU with bound [4Fe-4S] cluster + Flavin adenine dinucleotide oxidized in the cytosol. ISC [4Fe-4S] Reduction, encoded by iscU [ECOLIN_RS14360].
- 4 H+ + IscU with bound [4Fe-4S] cluster → [4Fe-4S] iron-sulfur cluster + IscU scaffold protein in the cytosol. ISC [4Fe-4S] Transfer, encoded by iscU [ECOLIN_RS14360] and iscA [ECOLIN_RS14355].
- [2Fe-1S] desulfurated iron-sulfur cluster + IscS with bound sulfur + IscU scaffold protein → 4 H+ + IscS sulfur acceptor protein + IscU with bound [2Fe-2S] cluster in the cytosol. ISC [2Fe-2S] regeneration, encoded by iscU [ECOLIN_RS14360] and iscS [ECOLIN_RS14365].
- 4 H+ + IscU with bound [2Fe-2S] cluster → [2Fe-2S] iron-sulfur cluster + IscU scaffold protein in the cytosol. ISC [2Fe-2S] Transfer, encoded by iscU [ECOLIN_RS14360] and iscA [ECOLIN_RS14355].
- ATP + Dehydroglycine + 1-deoxy-D-xylulose 5-phosphate + H+ + IscS with bound sulfur + Nicotinamide adenine dinucleotide phosphate - reduced → 4-Methyl-5-(2-phosphoethyl)-thiazole + AMP + CO2 + 2 H2O + IscS sulfur acceptor protein + Nicotinamide adenine dinucleotide phosphate + Diphosphate in the cytosol. Thiazole phosphate synthesis, encoded by thiI [ECOLIN_RS02550] and thiH [ECOLIN_RS23015] and iscS [ECOLIN_RS14365] and thiF [ECOLIN_RS23030] and thiS [ECOLIN_RS23025].
- L-Cysteine + SufSE sulfur acceptor complex → L-Alanine + SufSE with bound sulfur in the cytosol. SUF Cysteine desulfuration, encoded by sufS [ECOLIN_RS09395] and sufE [ECOLIN_RS09390].
- 5'-Deoxyadenosine + H2O → 5'-deoxyribose + Adenine in the cytosol. 5'-deoxyadenosine nuclosidase, encoded by mtn [ECOLIN_RS00885].
- Hydrogen peroxide + L-Methionine → H2O + L-Methionine Sulfoxide in the cytosol. Methionine oxidation (spontaneous), spontaneous (no gene).
- Hydrogen peroxide + L-Methionine → H2O + L-methionine-R-sulfoxide in the cytosol. Methionine oxidation 2 (spontaneous), spontaneous (no gene).
- L-methionine-R-sulfoxide + Reduced thioredoxin → H2O + L-Methionine + Oxidized thioredoxin in the cytosol. L-methionine-R-sulfoxide reductase (EC 1.8.4.14), encoded by (trxC [ECOLIN_RS14615] and msrB [ECOLIN_RS09915]) or (trxA [ECOLIN_RS21705] and msrB [ECOLIN_RS09915]) or (msrC [ECOLIN_RS10200] and trxA [ECOLIN_RS21705]) or (msrC [ECOLIN_RS10200] and trxC [ECOLIN_RS14615]).
- H+ + Octanoyl-ACP (n-C8:0ACP) → Acyl carrier protein + Octanoate (protein bound) in the cytosol. Lipoyl(octanoyl) transferase, encoded by lipB [ECOLIN_RS03435].
- Decanoyl-ACP (n-C10:0ACP) + H2O → Acyl carrier protein + Decanoate (n-C10:0) + H+ in the cytosol. Fatty-acyl-ACP hydrolase (EC 3.1.2.21), encoded by acpH [ECOLIN_RS02435].
- H2O + Octadecanoyl-phosphate (n-C18:1) → 2 H+ + Octadecenoate (n-C18:1) + Phosphate in the cytosol. Acylphosphatase (C18:1), encoded by yccX [ECOLIN_RS05090].
- 2-Acyl-sn-glycero-3-phosphoglycerol (n-C18:1) + ATP + Octadecenoate (n-C18:1) → Phosphatidylglycerol (dioctadec-11-enoyl, n-C18:1) + AMP + Diphosphate in the cytosol. 2-acyl-glycerophospho-glycerol acyltransferase (n-C18:1), encoded by aas [ECOLIN_RS15920].
- 2-Acyl-sn-glycero-3-phosphoethanolamine (n-C18:1) + ATP + Octadecenoate (n-C18:1) → Phosphatidylethanolamine (dioctadec-11-enoyl, n-C18:1) + AMP + Diphosphate in the cytosol. 2-acyl-glycerophospho-ethanolamine acyltransferase (n-C18:1), encoded by aas [ECOLIN_RS15920].
- 2 S-Adenosyl-L-methionine + Phosphatidylethanolamine (dioctadec-11-enoyl, n-C18:1) → Cyclopropane phosphatidylethanolamine (dioctadec-11,12-cyclo-anoyl, n-C18:0 cyclo) + 2 S-Adenosyl-L-homocysteine + 2 H+ in the cytosol. Cyclopropane fatty acid synthase (Phosphatidylethanolamine, n-C18:0) (EC 2.1.1.79), encoded by cfa [ECOLIN_RS09260].
- 1,2-dioctadec-11-enoyl-sn-glycerol 3-phosphate + CTP + H+ → CDP-1,2-dioctadec-11-enoylglycerol + Diphosphate in the cytosol. CDP-diacylglycerol synthetase (n-C18:1) (EC 2.7.7.41), encoded by cdsA [ECOLIN_RS00955].
- CDP-1,2-dioctadec-11-enoylglycerol + H2O → CMP + 2 H+ + 1,2-dioctadec-11-enoyl-sn-glycerol 3-phosphate in the cytosol. CDP-Diacylglycerol pyrophostatase (n-C18:1) (EC 3.6.1.26), encoded by cdh [ECOLIN_RS22570].
- H2O + 1,2-dioctadec-11-enoyl-sn-glycerol 3-phosphate → 1,2-Diacyl-sn-glycerol (dioctadec-11-enoyl, n-C18:1) + Phosphate in the cytosol. Phosphatidate phosphatase (n-C18:1), encoded by pgpB [ECOLIN_RS07715].
- 1,2-Diacyl-sn-glycerol (dioctadec-11-enoyl, n-C18:1) + ATP → ADP + H+ + 1,2-dioctadec-11-enoyl-sn-glycerol 3-phosphate in the cytosol. Diacylglycerol kinase (n-C18:1), encoded by dgkA [ECOLIN_RS23330].
- CDP-1,2-dioctadec-11-enoylglycerol + L-Serine → Phosphatidylserine (dioctadec-11-enoyl, n-C18:1) + CMP + H+ in the cytosol. Phosphatidylserine syntase (n-C18:1) (EC 2.7.8.8), encoded by pssA [ECOLIN_RS14630].
- H+ + Phosphatidylserine (dioctadec-11-enoyl, n-C18:1) → CO2 + Phosphatidylethanolamine (dioctadec-11-enoyl, n-C18:1) in the cytosol. Phosphatidylserine decarboxylase (n-C18:1) (EC 4.1.1.65), encoded by psd [ECOLIN_RS24170].
- H+ + Nicotinamide adenine dinucleotide phosphate - reduced + Trans-3-cis-11-vacceoyl-[acyl-carrier protein] → Nicotinamide adenine dinucleotide phosphate + Cis-octadec-11-enoyl-[acyl-carrier protein] (n-C18:1) in the cytosol. Enoyl-[acyl-carrier-protein] reductase (NADPH) (n-C18:1) (EC 1.3.1.10), encoded by fabI [ECOLIN_RS07775].
- H2O + Cis-hexadec-9-enoyl-[acyl-carrier protein] (n-C16:1) → Acyl carrier protein + H+ + Hexadecenoate (n-C16:1) in the cytosol. Fatty-acyl-ACP hydrolase (EC 3.1.2.14), encoded by acpH [ECOLIN_RS02435].
- 2-Acyl-sn-glycero-3-phosphoethanolamine (n-C16:1) + ATP + Hexadecenoate (n-C16:1) → Phosphatidylethanolamine (dihexadec-9enoyl, n-C16:1) + AMP + Diphosphate in the cytosol. 2-acyl-glycerophospho-ethanolamine acyltransferase (n-C16:1), encoded by aas [ECOLIN_RS15920].
- 2-Acyl-sn-glycero-3-phosphoglycerol (n-C16:1) + ATP + Hexadecenoate (n-C16:1) → AMP + Phosphatidylglycerol (dihexadec-9-enoyl, n-C16:1) + Diphosphate in the cytosol. 2-acyl-glycerophospho-glycerol acyltransferase (n-C16:1), encoded by aas [ECOLIN_RS15920].
- H+ + Cis-hexadec-9-enoyl-[acyl-carrier protein] (n-C16:1) + Phosphate → Hexadecanoyl-phosphate (n-C16:1) + Acyl carrier protein in the cytosol. Acyl-(acyl carrier protein):phosphate acyltransferase (C16:1), encoded by acpP [ECOLIN_RS06320] and plsX [ECOLIN_RS06300].
- H2O + Hexadecanoyl-phosphate (n-C16:1) → 2 H+ + Hexadecenoate (n-C16:1) + Phosphate in the cytosol. Acylphosphatase (C16:1), encoded by yccX [ECOLIN_RS05090].
- 1,2-dihexadecanoyl-sn-glycerol 3-phosphate + CTP + H+ → CDP-1,2-dihexadecanoylglycerol + Diphosphate in the cytosol. CDP-diacylglycerol synthetase (n-C16:0) (EC 2.7.7.41), encoded by cdsA [ECOLIN_RS00955].
- CDP-1,2-dihexadecanoylglycerol + H2O → CMP + 2 H+ + 1,2-dihexadecanoyl-sn-glycerol 3-phosphate in the cytosol. CDP-Diacylglycerol pyrophostatase (n-C16:0) (EC 3.6.1.26), encoded by cdh [ECOLIN_RS22570].
- H2O + 1,2-dihexadecanoyl-sn-glycerol 3-phosphate → 1,2-Diacyl-sn-glycerol (dihexadecanoyl, n-C16:0) + Phosphate in the cytosol. Phosphatidate phosphatase (n-C16:0) (EC 3.1.3.4), encoded by pgpB [ECOLIN_RS07715].
- 1,2-Diacyl-sn-glycerol (dihexadecanoyl, n-C16:0) + ATP → ADP + H+ + 1,2-dihexadecanoyl-sn-glycerol 3-phosphate in the cytosol. Diacylglycerol kinase (n-C16:0) (EC 2.7.1.107), encoded by dgkA [ECOLIN_RS23330].
- CDP-1,2-dihexadecanoylglycerol + L-Serine → CMP + H+ + Phosphatidylserine (dihexadecanoyl, n-C16:0) in the cytosol. Phosphatidylserine syntase (n-C16:0) (EC 2.7.8.8), encoded by pssA [ECOLIN_RS14630].
- Phosphatidylserine (dihexadecanoyl, n-C16:0) + H+ → CO2 + Phosphatidylethanolamine (dihexadecanoyl, n-C16:0) in the cytosol. Phosphatidylserine decarboxylase (n-C16:0) (EC 4.1.1.65), encoded by psd [ECOLIN_RS24170].
- H+ + Malonyl-[acyl-carrier protein] + Palmitoyl-ACP (n-C16:0ACP) → 3-Oxooctadecanoyl-[acyl-carrier protein] + Acyl carrier protein + CO2 in the cytosol. 3-oxoacyl-[acyl-carrier-protein] synthase (n-C18:0) (EC 2.3.1.41), encoded by fabF [ECOLIN_RS06325] or fabB [ECOLIN_RS13460].
- 3-Oxooctadecanoyl-[acyl-carrier protein] + H+ + Nicotinamide adenine dinucleotide phosphate - reduced ⇌ (R)-3-Hydroxyoctadecanoyl-[acyl-carrier protein] + Nicotinamide adenine dinucleotide phosphate in the cytosol. 3-oxoacyl-[acyl-carrier-protein] reductase (n-C18:0) (EC 1.1.1.100), encoded by fabG [ECOLIN_RS05445].
- H2O + Palmitoyl-ACP (n-C16:0ACP) → Acyl carrier protein + H+ + Hexadecanoate (n-C16:0) in the cytosol. Fatty-acyl-ACP hydrolase (EC 3.1.2.14), encoded by acpH [ECOLIN_RS02435].
- 2-Acyl-sn-glycero-3-phosphoethanolamine (n-C16:0) + ATP + Hexadecanoate (n-C16:0) → Phosphatidylethanolamine (dihexadecanoyl, n-C16:0) + AMP + Diphosphate in the cytosol. 2-acyl-glycerophospho-ethanolamine acyltransferase (n-C16:0) (EC 2.3.1.40), encoded by aas [ECOLIN_RS15920].
- 2-Acyl-sn-glycero-3-phosphoglycerol (n-C16:0) + ATP + Hexadecanoate (n-C16:0) → Phosphatidylglycerol (dihexadecanoyl, n-C16:0) + AMP + Diphosphate in the cytosol. 2-acyl-glycerophospho-glycerol acyltransferase (n-C16:0), encoded by aas [ECOLIN_RS15920].
- H+ + Palmitoyl-ACP (n-C16:0ACP) + Phosphate → Acyl carrier protein + Hexadecanoyl-phosphate (n-C16:0) in the cytosol. Acyl-(acyl carrier protein):phosphate acyltransferase (C16:0), encoded by acpP [ECOLIN_RS06320] and plsX [ECOLIN_RS06300].
- Hexadecanoyl-phosphate (n-C16:0) + H2O → 2 H+ + Hexadecanoate (n-C16:0) + Phosphate in the cytosol. Acylphosphatase (C16:0), encoded by yccX [ECOLIN_RS05090].
- KDO(2)-lipid IV(A) with palmitoleoyl + Myristoyl-ACP (n-C14:0ACP) → Cold adapted KDO(2)-lipid (A) + Acyl carrier protein in the cytosol. Endotoxin Synthesis (myristoyl transferase), encoded by lpxM [ECOLIN_RS10335].
- H+ + Nicotinamide adenine dinucleotide phosphate - reduced + Trans-3-cis-9-palmitoleoyl-[acyl-carrier protein] → Cis-hexadec-9-enoyl-[acyl-carrier protein] (n-C16:1) + Nicotinamide adenine dinucleotide phosphate in the cytosol. Enoyl-[acyl-carrier-protein] reductase (NADPH) (n-C16:1) (EC 1.3.1.10), encoded by fabI [ECOLIN_RS07775].
- H2O + Cis-tetradec-7-enoyl-[acyl-carrier protein] (n-C14:1) → Acyl carrier protein + H+ + Tetradecenoate (n-C14:1) in the cytosol. Fatty-acyl-ACP hydrolase (EC 3.1.2.14), encoded by acpH [ECOLIN_RS02435].
- 2-Acyl-sn-glycero-3-phosphoethanolamine (n-C14:1) + ATP + Tetradecenoate (n-C14:1) → Phosphatidylethanolamine (ditetradec-7-enoyl, n-C14:1) + AMP + Diphosphate in the cytosol. 2-acyl-glycerophospho-ethanolamine acyltransferase (n-C14:1), encoded by aas [ECOLIN_RS15920].
- 2-Acyl-sn-glycero-3-phosphoglycerol (n-C14:1) + ATP + Tetradecenoate (n-C14:1) → Phosphatidylglycerol (ditetradec-7-enoyl, n-C14:1) + AMP + Diphosphate in the cytosol. 2-acyl-glycerophospho-glycerol acyltransferase (n-C14:1), encoded by aas [ECOLIN_RS15920].
- H+ + Phosphate + Cis-tetradec-7-enoyl-[acyl-carrier protein] (n-C14:1) → Acyl carrier protein + Tetradecanoyl-phosphate (n-C14:1) in the cytosol. Acyl-(acyl carrier protein):phosphate acyltransferase (C14:1), encoded by acpP [ECOLIN_RS06320] and plsX [ECOLIN_RS06300].
- H2O + Tetradecanoyl-phosphate (n-C14:1) → 2 H+ + Phosphate + Tetradecenoate (n-C14:1) in the cytosol. Acylphosphatase (C14:1), encoded by yccX [ECOLIN_RS05090].
- ADP-L-glycero-D-manno-heptose + KDO(2)-lipid (A) → Heptosyl-kdo2-lipidA + ADP + H+ in the cytosol. Heptosyltransferase I (LPS core synthesis) (EC 2.4), encoded by waaC [ECOLIN_RS20655].
- ADP-L-glycero-D-manno-heptose + Heptosyl-kdo2-lipidA → Heptosyl-heptosyl-kdo2-lipidA + ADP + H+ in the cytosol. Heptosyltransferase II (LPS core synthesis) (EC 2), encoded by waaF [ECOLIN_RS20650].
- ATP + Heptosyl-heptosyl-kdo2-lipidA → Phospho-heptosyl-heptosyl-kdo2-lipidA + ADP + H+ in the cytosol. LPS heptose kinase I (LPS core synthesis), encoded by waaP [ECOLIN_RS20690].
- ADP-L-glycero-D-manno-heptose + Phospho-heptosyl-heptosyl-kdo2-lipidA → Heptosyl-phospho-heptosyl-heptosyl-kdo2-lipidA + ADP + H+ in the cytosol. Heptosyltransferase III (LPS core synthesis), encoded by waaQ [ECOLIN_RS20700].
- ATP + Heptosyl-phospho-heptosyl-heptosyl-kdo2-lipidA → Phospho-heptosyl-phospho-heptosyl-heptosyl-kdo2-lipidA + ADP + H+ in the cytosol. LPS heptose kinase II (LPS core synthesis), encoded by waaY [ECOLIN_RS20675].
- ATP + Heptosyl-phospho-heptosyl-heptosyl-kdo2-lipidA → R1 inner core oligosaccharide lipid A E coli + ADP + H+ in the cytosol. LPS heptose kinase II  LPS core synthesis, encoded by waaY [ECOLIN_RS20675].
- H+ + Malonyl-[acyl-carrier protein] + Myristoyl-ACP (n-C14:0ACP) → 3-Oxohexadecanoyl-[acyl-carrier protein] + Acyl carrier protein + CO2 in the cytosol. 3-oxoacyl-[acyl-carrier-protein] synthase (n-C16:0) (EC 2.3.1.86), encoded by fabB [ECOLIN_RS13460] or fabF [ECOLIN_RS06325].
- H2O + Myristoyl-ACP (n-C14:0ACP) → Acyl carrier protein + H+ + Tetradecanoate (n-C14:0) in the cytosol. Fatty-acyl-ACP hydrolase (EC 3.1.2.14), encoded by acpH [ECOLIN_RS02435].
- 2-Acyl-sn-glycero-3-phosphoethanolamine (n-C14:0) + ATP + Tetradecanoate (n-C14:0) → Phosphatidylethanolamine (ditetradecanoyl, n-C14:0) + AMP + Diphosphate in the cytosol. 2-acyl-glycerophospho-ethanolamine acyltransferase (n-C14:0), encoded by aas [ECOLIN_RS15920].
- 2-Acyl-sn-glycero-3-phosphoglycerol (n-C14:0) + ATP + Tetradecanoate (n-C14:0) → AMP + Phosphatidylglycerol (ditetradecanoyl, n-C14:0) + Diphosphate in the cytosol. 2-acyl-glycerophospho-glycerol acyltransferase (n-C14:0), encoded by aas [ECOLIN_RS15920].
- H+ + Myristoyl-ACP (n-C14:0ACP) + Phosphate → Tetradecanoyl-phosphate (n-C14:0) + Acyl carrier protein in the cytosol. Acyl-(acyl carrier protein):phosphate acyltransferase (C14:0), encoded by acpP [ECOLIN_RS06320] and plsX [ECOLIN_RS06300].
- H2O + Tetradecanoyl-phosphate (n-C14:0) → 2 H+ + Phosphate + Tetradecanoate (n-C14:0) in the cytosol. Acylphosphatase (C14:0), encoded by yccX [ECOLIN_RS05090].
- H2O + Adenosine 3',5'-bisphosphate → AMP + Phosphate in the cytosol. 3',5'-bisphosphate nucleotidase (EC 3.1.3.7, 3.1.3.97), encoded by cysQ [ECOLIN_RS24480].
- L-Arabinose ⇌ L-Ribulose in the cytosol. L-arabinose isomerase (EC 5.3.1.4, 5.3.1.5), encoded by araA [ECOLIN_RS00330].
- Melibiose + H2O → D-Galactose + D-Glucose in the cytosol. A-galactosidase (melibiose) (EC 3.2.1.22), encoded by melA [ECOLIN_RS23840].
- L-Fucose ⇌ L-fuculose in the cytosol. L-fucose isomerase (EC 5.3.1.3), encoded by fucI [ECOLIN_RS15620].
- AMP + H2O → Adenine + Alpha-D-Ribose 5-phosphate in the cytosol. AMP nucleosidase (EC 3.2.2.4), encoded by amn [ECOLIN_RS11455].
- UDP-N-acetylmuramoyl-L-alanyl-D-glutamate + Meso-2,6-Diaminoheptanedioate + ATP → UDP-N-acetylmuramoyl-L-alanyl-D-gamma-glutamyl-meso-2,6-diaminopimelate + ADP + H+ + Phosphate in the cytosol. UDP-N-acetylmuramoyl-L-alanyl-D-glutamyl-meso-2,6-diaminopimelate synthetase (EC 6.3.2.13), encoded by murE [ECOLIN_RS00455].
- D-Alanyl-D-alanine + ATP + UDP-N-acetylmuramoyl-L-alanyl-D-gamma-glutamyl-meso-2,6-diaminopimelate → ADP + H+ + Phosphate + UDP-N-acetylmuramoyl-L-alanyl-D-glutamyl-meso-2,6-diaminopimeloyl-D-alanyl-D-alanine in the cytosol. UDP-N-acetylmuramoyl-L-alanyl-D-glutamyl-meso-2,6-diaminopimeloyl-D-alanyl-D-alanine synthetase (EC 6.3.2.10), encoded by murF [ECOLIN_RS00460].
- L-Histidinol + H2O + 2 Nicotinamide adenine dinucleotide → L-Histidine + 3 H+ + 2 Nicotinamide adenine dinucleotide - reduced in the cytosol. Histidinol dehydrogenase (EC 1.1.1.23), encoded by hisD [ECOLIN_RS11945].
- Hydrogen sulfide + 2 O2 → 2 H+ + Sulfate in the cytosol. Hydrogen sulfide oxidation, no gene assigned.